# FMN regulon

Organism: Mesorhizobium loti MAFF303099
Source: RegPrecise 3
Regulator type: RNA regulatory element
Size: 1 genes in 1 operons
Method: comparative genomics reconstruction; positions are relative to the first gene's start codon

Regulated operons:
Operon ribH2
  Element: TTAAAGTTCTCAGGG... at -227 (score 121.3)
  ribH2 (mll7281): 6,7-dimethyl-8-ribityllumazine synthase (EC 2.5.1.9)

Biological process: Riboflavin biosynthesis
Effector: Flavin mononucleotide
Regulator family: RF00050
Regulog: FMN - Rhizobiales
